Biosynthesis of α-galactosylceramide in Bacteroides fragilis NCTC 9343

Organism: Bacteroides fragilis NCTC 9343 (NCBI taxon 272559)
Biosynthetic class: other
Locus: CR626927.1, positions 2860810-2863272. Evidence linking the locus to the compound: Knock-out studies
Annotation: completeness complete, quality questionable.

Compounds
- α-galactosylceramide: C40H79NO9, 717.5755 Da; SMILES CC(C)CCCCCCCCCCC[C@@H](O)CC(=O)N[C@@H](CO[C@@H]1OC(CO)[C@H](O)C(O)C1O)[C@H](O)CCCCCCCCCCCC(C)C; bioactivity: immunosuppressive (agonist of CD1d-restricted natural killer T (iNKT) cells); database ids pubchem:2826713

Genes, in cluster order
- BF9343_2380 (CAH08161.1; 394 aa, - strand): putative 8-amino-7-oxononanoate synthase. predicted role: biosynthetic, additional; domain order Aminotran_1_2; EC 2.3.1.47
- BF9343_2381 (CAH08162.1; 347 aa, + strand): conserved hypothetical protein

References: PMID 23874157